S-adenosylmethioninamine biosynthesis in Yersinia pestis (strain Pestoides F)

Class: Amine and polyamine biosynthesis

Sub-pathway: S-adenosylmethioninamine from S-adenosyl-L-methionine
Step 1 of 1: S-adenosylmethionine decarboxylase proenzyme, gene speD (YPDSF_2943), UniProt A4TPU3, EC 4.1.1.50
  S-adenosyl-L-methionine + H(+) = S-adenosyl 3-(methylsulfanyl)propylamine + CO2 [RHEA:15981]
  Cofactors: pyruvate
  Evidence for the pathway: by sequence model
